Compound: Piperacillin
KEGG compound C14034
Also called: Piperacillin anhydrous

[Properties]
  Formula: C23H27N5O7S
  Exact mass: 517.1631
  Mol weight: 517.56

[Comment]
  Same as: D08380

[Cross-references]
  CAS: 61477-96-1
  PubChem: 854275
  PDB-CCD: WPP[PDBj]
  NIKKAJI: J18.442J
